Organism: Homo sapiens

Complexes listed under this subunit:
SNX3 x2, VPS26A x2, [this subunit] x2, VPS35 x2 [PDB; PDB:5f0p, PDB:7blo, PDB:5f0l, PDB:5f0m]

Subunit: SLC11A2